ARL4C: pathway-derived functional interactions
Reactome functional interaction network. Organism: Homo sapiens.

- ARL4C acts on [catalysis] HTT.
- ARL4C is functionally linked, without direction, to [same complex] ARFIP2.